Mercuric Chloride
Neogale vison, Comparative Toxicogenomics Database, MeSH D008627

Mercuric Chloride results in decreased activity of protein:
- ABAT (PMID 20060493)

Interactions in context:
- Mercuric Chloride inhibits the reaction [Pirenzepine binds to CHRM1 protein] (PMID 18295336)
- Mercuric Chloride inhibits the reaction [AFDX 384 binds to CHRM2 protein] (PMID 18295336)
